Organism: Homo sapiens
General function: Involved in Rho guanyl-nucleotide exchange factor activity
Specific function: May act as a guanine nucleotide exchange factor (GEF)
Domains: RhoGEF (PF00621), F-box; (PF00646)

## Associated metabolites
Guanosine triphosphate; Guanosine diphosphate; Guanosine monophosphate

## Gene Ontology
Component: cell part; intracellular
Function: enzyme regulator activity; nucleoside-triphosphatase regulator activity; gtpase regulator activity; small gtpase regulator activity; ras guanyl-nucleotide exchange factor activity; rho guanyl-nucleotide exchange factor activity
Process: regulation of ras protein signal transduction; regulation of small gtpase mediated signal transduction; regulation of signal transduction; regulation of cell communication; regulation of rho protein signal transduction; regulation of cellular process; regulation of biological process; biological regulation

## References
PMID 14574404, PMID 15489334

Protein: Epithelial cell-transforming sequence 2 oncogene-like (gene ECT2L, UniProt Q008S8, HMDBP11462, locus 6q24.1); also called Lung-specific F-box and DH domain-containing protein, Putative guanine nucleotide exchange factor LFDH